Reaction: PMF [side 1] + Chromite [side 2] = PMF [side 2] + Chromite [side 1]
Mass and charge balanced. Transport between compartments.

The same reaction in each source database:
- BiGG: H+ [cytosol] + Chromite [periplasm] = H+ [periplasm] + Chromite [cytosol]

Names: Chromite transport out via proton antiport cytoplasm to periplasm

Source identifiers: BiGG CRO2t3pp
MetaNetX MNXR155357
